Enzyme: gelatinase B
EC 3.4.24.35
Class: Hydrolases > Acting on peptide bonds (peptidases) > Metalloendopeptidases
Also called: 92-kDa gelatinase; matrix metalloproteinase 9; type V collagenase; 92-kDa type IV collagenase; macrophage gelatinase; 95 kDa type IV collagenase/gelatinase; collagenase IV (ambiguous); collagenase type IV (ambiguous); gelatinase MMP 9; MMP 9; type IV collagen metalloproteinase (ambiguous)

Reaction:
Cleavage of gelatin types I and V and collagen types IV and V

Comment:
Similar to gelatinase A, but possesses a further domain . In peptidase family M10 (interstitial collagenase family)

Orthologs:
matrix metalloproteinase-9 (gelatinase B) (MMP9, K01403): human MMP9

History:
EC 3.4.24.35 created 1992

References:
Hibbs MS et al. Expression of a metalloproteinase that degrades native type V collagen and denatured collagens by cultured human alveolar macrophages. J Clin Invest 80:1644-50 (1987) PMID:3680518
Wilhelm SM et al. SV40-transformed human lung fibroblasts secrete a 92-kDa type IV collagenase which is identical to that secreted by normal human macrophages. J Biol Chem 264:17213-21 (1989) PMID:2551898
Mainardi CL and Hasty KA. Secretion and glycosylation of rabbit macrophage type V collagenase. Matrix 10:84-90 (1990) PMID:2165210
